Compound: Calactin
KEGG compound C08854

## Properties
Formula: C29H40O9
Exact mass: 532.2672
Mol weight: 532.62

## Classification
Lipids > ST  Sterol lipids > ST01 Sterols > ST0112 Cardanolides and derivatives
Phytochemical compounds > Terpenoids > Steroids > Cardanolide
Glycosides > O-glycosides > Cardiac glycosides

## Cross-references
CAS: 20304-47-6
PubChem: 11047
LIPIDMAPS: LMST01120034
KNApSAcK: C00003608
NIKKAJI: J430.830A
